Text mining of the figure suggests these Homo sapiens genes: LBP, CD14, MYD88, TRAF6
Text mining of the figure suggests these Mus musculus genes: Lbp, Tol1, Cd14, Myd88, Traf6

Caption: Model of LPS-induced signaling pathways leading to activation of transcription and spreading. LPS-induced spreading is mediated by a linear pathway, comprising MyD88, Irak, p38, Rap1, and β2-integrins. See Discussion for further details.
Paper: Lipopolysaccharide-Induced Activation of β2-Integrin Function in  Macrophages Requires Irak Kinase Activity, p38 Mitogen- Activated Protein Kinase, and the Rap1 GTPase. Anja Schmidt, et al. Mol Cell Biol. 2001 Jan;21(2):438-448. PMC86592, F9
Pathway figure: LPS-induced signaling pathways leading to activation of transcription and spreading
